Arabidopsis thaliana: enzymatic reactions outside pathways, EC 2.4

Source: AraCyc

Reactions:
- GDP-β-L-fucose + a [protein]-L-serine <=> GDP + a [protein]-3-O-L-fucosyl-L-serine (EC 2.4.1.221; 2.4.1.221-RXN)
   enzyme: peptide-O-fucosyltransferase, encoded by AT1G53770.2, AT3G05320.1, AT1G17270.1, AT5G50420.1; evidence: computational
- UDP-N-acetyl-α-D-glucosamine + 1D-myo-inositol 3-monophosphate <=> 1-O-(2-acetamido-2-deoxy-α-D-glucopyranosyl)-1D-myo-inositol 3-phosphate + UDP + H+ (EC 2.4.1.250; RXN-6501)
   enzyme: D-inositol-3-phosphate glycosyltransferase, encoded by AT1G75420.1; evidence: computational
- CMP-N-acetyl-β-neuraminate + a type 3 histo-blood group antigen precursor disaccharide => an N-acetyl-α-neuraminyl-(2->3)-β-D-galactosyl-(1->3)-N-acetyl-α-D-galactosaminyl-R + CMP + H+ (EC 2.4.99.4; 2.4.99.3-RXN)
   enzyme: AT1G08280.1, encoded by AT1G08280.1
   enzyme: AT1G08660.1, encoded by AT1G08660.1
   enzyme: AT3G48820.1, encoded by AT3G48820.1
- a non-glucuronated glucosyluronate acceptor + UDP-α-D-glucuronate => a glucuronated glucosyluronate acceptor + UDP + H+ (EC 2.4.1.17; UDP-GLUCURONOSYLTRANSFERASE-RXN; location: Golgi lumen)
   enzyme: glucuronosyltransferase, encoded by AT3G24040.1, AT1G53100.1, AT1G03520.1, AT1G54940.1, AT4G33330.2, AT5G15050.1, AT4G27480.1, AT4G03340.1, AT2G37585.1, AT1G71070.1, AT1G77130.1, AT3G15350.1, AT1G08990.1, AT3G03690.1; evidence: computational
   enzyme: UDP-glucuronosyltransferase 2B7, encoded by AT5G18480.1, AT3G18660.2; evidence: computational
   enzyme: beta-glucuronosyltransferase, encoded by AT5G39990.1; evidence: experimental, PMID 24128328
- GDP-β-L-fucose + Man3GlcNAc4-[protein] <=> an N4-{β-D-GlcNAc-(1→2)-α-D-Man-(1→3)-[β-D-GlcNAc-(1→2)-α-D-Man-(1→6)]-β-D-Man-(1→4)-β-D-GlcNAc-(1→4)-[α-L-Fuc-(1→6)]-β-D-GlcNAc}-N-Asn-[protein] + H+ + GDP (EC 2.4.1.68; 2.4.1.68-RXN)
   enzyme: glycoprotein 6-α-L-fucosyltransferase, encoded by AT5G28960.1, AT5G28910.2; evidence: computational
- GDP-β-L-fucose + Man3GlcNAc4-[protein] <=> a β-D-GlcNAc-(1→2)-α-D-Man-(1→3)-[β-D-GlcNAc-(1→2)-α-D-Man-(1→6)]-[β-D-Xyl-(1→2)]-β-D-Man-(1→4)-β-D-GlcNAc-(1→4)-[α-L-Fuc-(1→3)]-β-D-GlcNAc}-N-Asn-[protein] + H+ + GDP (EC 2.4.1.214; 2.4.1.214-RXN)
   enzyme: glycoprotein 3-α-L-fucosyltransferase, encoded by AT1G71990.1, AT1G49710.1; evidence: computational
   enzyme: α1,3-fucosyltransferase, encoded by FUT11 (AT3G19280.1); Km Man3GlcNAc4-[protein] 490 µM; evidence: experimental, PMID 12770780
- UDP-α-D-xylose + a xylose/galactose/fucose xyloglucan <=> xyloglucan with an α-D-xylosyl sidechain + UDP (EC 2.4.2.39; 2.4.2.39-RXN)
   enzyme: transferase, encoded by AT1G18690.1, AT2G22900.1
   enzyme: xyloglucan 6-xylosyltransferase, encoded by XT1 (AT3G62720.1); evidence: experimental, PMID 16982611
   enzyme: xyloglucan 6-xylosyltransferase, encoded by AT1G74380.1; evidence: experimental, PMID 18557833
   enzyme: transferase, transferring glycosyl groups, encoded by AT5G07720.1, AT4G38310.1, AT4G37690.1
   enzyme: xyloglucan 6-xylosyltransferase, encoded by XT2 (AT4G02500.1); evidence: experimental, PMID 18544630
- a glucosylated glycogenin <=> a glycogen (EC 2.4.1.18; RXN-7669)
   enzyme: 1,4-alpha-glucan branching enzyme, encoded by AT5G03650.1; evidence: computational, experimental, PMID 17028209, 8616246
   enzyme: 1,4-alpha-glucan branching enzyme, encoded by AT2G36390.1; evidence: computational, experimental, PMID 8616246, 17028209
- undecaprenyl-diphospho-N-acetylmuramoyl-L-alanyl-γ-D-glutamyl-L-lysyl- D-alanyl-D-alanine + UDP-N-acetyl-α-D-glucosamine <=> H+ + ditrans,octacis-undecaprenyldiphospho-N-acetyl-(N-acetyl-β-D-glucosaminyl)muramoyl-L-alanyl-γ-D-glutamyl-L-lysyl-D-alanyl-D-alanine + UDP (EC 2.4.1.227; RXN-8976)
   enzyme: undecaprenyldiphospho-muramoylpentapeptide β-N-acetylglucosaminyltransferase, encoded by AT1G73740.1; evidence: computational
- UDP-N-acetyl-α-D-glucosamine + a 3-O-[β-D-GlcA-(1→3)-α-D-GlcNAc-(1→4)-β-D-GlcA-(1→3)-β-D-Gal-(1→3)-β-D-Gal-(1→4)-β-D-Xyl]-L-seryl-[protein] <=> a 3-O-[α-D-GlcNAc-(1→4)-β-D-GlcA-(1→3)-α-D-GlcNAc-(1→4)-β-D-GlcA-(1→3)-β-D-Gal-(1→3)-β-D-Gal-(1→4)-β-D-Xyl]-L-seryl-[protein] + UDP + H+ (EC 2.4.1.224; 2.4.1.224-RXN)
   enzyme: glucuronosyl-N-acetylglucosaminyl-proteoglycan 4-α-N-acetylglucosaminyltransferase, encoded by AT5G04500.1, AT1G80290.2; evidence: computational
- n 1,4-α-D-glucan <=> n starch + n H2O (EC 2.4.1.18; RXN-7710)
   enzyme: 1,4-alpha-glucan branching enzyme, encoded by AT5G03650.1, AT2G36390.1; evidence: computational, experimental, PMID 17028209, 8616246
- UDP-α-D-galactose + an N-acetyl-α-D-galactosaminide => a type 3 histo-blood group antigen precursor disaccharide + UDP + H+ (EC 2.4.1.122; RXN-18266)
   enzyme: AT1G33250.1, encoded by AT1G33250.1
   enzyme: AT5G12460.1, encoded by AT5G12460.1
- UDP-α-D-galactose + a 3-O-[β-D-galactosyl-(1→4)-β-D-xylosyl]-L-seryl-[protein] <=> a 3-O-[β-D-galactosyl-(1→3)-β-D-galactosyl-(1→4)-β-D-xylosyl]-L-seryl-[protein] + UDP + H+ (EC 2.4.1.134; 2.4.1.134-RXN)
   enzyme: galactosylxylosylprotein 3-β-galactosyltransferase, encoded by AT2G32430.1, AT1G32930.1, AT2G25300.1, AT2G26100.1, AT1G33430.2, AT4G32120.1, AT3G06440.1, AT4G21060.1, AT4G26940.1, AT3G14960.1, AT1G74800.1, AT5G57500.1, AT5G53340.1, AT1G26810.1, AT1G05170.2, AT1G27120.1, AT1G22015.1, AT5G62620.1, AT1G77810.1, AT1G53290.1, AT1G11730.1; evidence: computational
- Xyloglucan 6-xylosyltransferase (EC 2.4.2.39; 2.4.1.169-RXN)
   enzyme: xyloglucan 6-xylosyltransferase, encoded by AT1G74380.1; evidence: experimental, PMID 18557833
   enzyme: xyloglucan 6-xylosyltransferase, encoded by XT1 (AT3G62720.1); evidence: experimental, PMID 16982611
   enzyme: xyloglucan 6-xylosyltransferase, encoded by XT2 (AT4G02500.1); evidence: experimental, PMID 18544630
- D-fructofuranose + a nucleoside diphosphate-glucose <=> a nucleoside diphosphate + sucrose + H+ (EC 2.4.1.13; RXN-6222)
   enzyme: sucrose synthase, encoded by SUS2 (AT5G49190.1); located in cytosol, plastid; evidence: computational
   enzyme: sucrose synthase, encoded by SUS4 (AT3G43190.1), SUS6 (AT1G73370.1), SUS1 (AT5G20830.1), SUS5 (AT5G37180.1), SUS3 (AT4G02280.1); evidence: computational
- a long-linear α-D-glucan + α-D-glucopyranose <=> a short glucan + a short glucan (EC 2.4.1.25; RXN-1828)
   enzyme: α-1,4-glucanotransferase, encoded by DPE1 (AT5G64860.1); evidence: experimental, PMID 11359613
   enzyme: 4-α-glucanotransferase, encoded by AT2G40840.1, DPE1 (AT5G64860.1); evidence: computational
- cellulose + GDP-α-D-glucose <=> GDP + cellulose (EC 2.4.1.29; CELLULOSE-SYNTHASE-GDP-FORMING-RXN)
   enzyme: cellulose synthase (GDP-forming), encoded by AT2G21770.1, CesA6 (AT5G64740.1), AT5G09870.1; evidence: computational
   enzyme: cellulose synthase, encoded by AT4G39350.1; evidence: experimental, PMID 9445479, 12068120
- phosphate + maltotetraose <=> a maltodextrin + α-D-glucopyranose 1-phosphate (EC 2.4.1.1; MALDEXPHOSPHORYL-RXN)
   enzyme: phosphorylase, encoded by AT3G46970.1; evidence: computational, experimental, PMID 16980562
   enzyme: phosphorylase, encoded by AT3G29320.1; evidence: computational, experimental, PMID 15173560
- a flavonol + UDP-α-D-glucose => a flavonol-7-O-β-D-glucosides + UDP + H+ (EC 2.4.1.237; 2.4.1.237-RXN)
   enzyme: flavonol 7-O-β-glucosyltransferase, encoded by UGT73B5 (AT2G15480.1); evidence: computational
- UDP-N-acetyl-α-D-glucosamine + chitin <=> UDP + chitin (EC 2.4.1.16; CHITIN-SYNTHASE-RXN)
   enzyme: chitin synthase, encoded by AT1G58120.1; evidence: computational
- a donor xyloglucan + an acceptor xyloglucan <=> a donor Xyloglucan with cleaved xyloglucanyl segment + an acceptor xyloglucan with xyloglucanyl segment (EC 2.4.1.207; 2.4.1.207-RXN)
   enzyme: xyloglucan:xyloglucosyl transferase, encoded by MERI5 (AT4G30270.1); evidence: author statement, experimental, PMID 10406121
   enzyme: xyloglucan:xyloglucosyl transferase, encoded by AT4G13080.1, AT2G14620.1, AT1G32170.1, AT4G25820.1, AT4G30290.1, AT4G14130.1, AT1G11545.1, AT4G37800.1, AT5G13870.1, AT3G48580.1, AT4G13090.1, AT5G57540.1, AT5G48070.1, AT1G10550.1, AT4G25810.1, AT3G44990.1, AT4G28850.1, AT3G23730.1, AT4G30280.1, AT2G36870.1, AT5G57530.1, AT5G65730.1, AT4G18990.1; evidence: computational
   enzyme: xyloglucan:xyloglucosyl transferase, encoded by AT1G14720.1; evidence: computational, PMID 10557219
   enzyme: xyloglucan:xyloglucosyl transferase, encoded by AT2G01850.1; evidence: computational, experimental, PMID 10406121, 15860011
   enzyme: Xyloglucan:xyloglucosyl transferase, encoded by AT1G65310.2; evidence: computational
   enzyme: xyloglucan:xyloglucosyl transferase, encoded by AT2G06850.1; evidence: computational, experimental, PMID 8696366, 1400418
   enzyme: xyloglucan:xyloglucosyl transferase, encoded by AT5G57550.1, AT3G25050.1; evidence: computational, PMID 11673616
   enzyme: xyloglucan:xyloglucosyl transferase, encoded by AT5G57560.1; evidence: experimental, PMID 10406121
   enzyme: xyloglucan endotransglucosylase, encoded by AT2G18800.1; evidence: experimental, PMID 17674032
   enzyme: xyloglucan:xyloglucosyl transferase, encoded by AT4G03210.1; evidence: computational, PMID 12856951
- UDP-α-D-galactose + an H antigen => a B antigen + UDP + H+ (EC 2.4.1.37; 2.4.1.37-RXN)
   enzyme: fucosylgalactoside 3-α-galactosyltransferase, encoded by AT4G01220.1, AT4G01750.1, AT2G35610.1, AT1G56550.1; evidence: computational
   enzyme: H-antigen α-D-galactosaminyltransferase, encoded by AT4G01770.2, AT1G70630.3; evidence: computational
- UDP-α-D-glucose + an (E)-ω-(methylsulfanyl)alkyl-thiohydroximate => an (E)-S-glucosyl-N-hydroxy-ω-(methylsulfanyl)alkimidothioate + UDP + H+ (EC 2.4.1.195; RXN-18178)
   enzyme: UGT74B1, encoded by AT1G24100.1
- anthranilate + UDP-α-D-glucose <=> anthraniloyl-O-glucopyranose + UDP (EC 2.4.1; RXN-11853)
   enzyme: anthranilate glucosyltransferase, encoded by UGT74F2 (AT2G43820.1); evidence: experimental, PMID 12475971. Note: Anthranilate-β-glucoside has not been observed in wild type Arabidopsis plants to date, but it does accumate when downstream enzymes in the tryptophan biosynthesis pathway are mutated, which presumably leads to an over-abundance of anthranilate [PMID 12475971]. However, there is some evidence that anthranilate-β-glucoside is made naturally in some plants, such as Bromelia plumieri.
   enzyme: anthranilate glucosyltransferase, encoded by UGT74F1 (AT2G43840.2); evidence: experimental, PMID 12475971. Note: Anthranilate-β-glucoside has not been observed in wild type Arabidopsis plants to date, but it does accumate when downstream enzymes in the L-tryptophan biosynthesis pathway are mutated, which presumably leads to an over-abundance of anthranilate [PMID 12475971]. However, there is some evidence that anthraniloyl-O-glucopyranose is made naturally in some plants, such as Bromelia plumieri.
   enzyme: AT2G43840.1, encoded by AT2G43840.1; evidence: computational
- sucrose + a 1-6-α-D-glucan <=> D-fructofuranose + a 1-6-α-D-glucan (EC 2.4.1.5, 2.4.1.125; 2.4.1.125-RXN)
   enzyme: dextransucrase, encoded by AT2G40070.1; evidence: computational
- UDP-α-D-glucose + 7-hydroxyflavone => 7-O-β-D-glucosyl-7-hydroxyflavone + UDP + H+ (EC 2.4.1; RXN-8355)
   enzyme: 7-hydroxyflavone-glucosyltransferase, encoded by UGT73C6 (AT2G36790.1); evidence: experimental, PMID 12900416
   enzyme: UDP-glycosyltransferase, encoded by AT2G36780.1, AT2G36760.1, AT2G36770.1; evidence: computational
   enzyme: glucosyltransferase, encoded by UGT73C5 (AT2G36800.1)
   enzyme: 7-hydroxyflavone-glucosyltransferase, encoded by UGT73C1 (AT2G36750.1)
- GDP-α-D-mannose + a glucomannan <=> GDP + a glucomannan (EC 2.4.1.32; 2.4.1.32-RXN)
   enzyme: glucomannan 4-β-mannosyltransferase, encoded by AT5G03760.1, AT5G22740.1, AT1G23480.1, AT3G56000.1, AT4G16590.1, AT1G24070.1, AT4G13410.1, AT2G35650.1; evidence: computational
   enzyme: Glucomannan 4-beta-mannosyltransferase, encoded by AT5G16190.4; evidence: computational
- a ganglioside GM1a + CMP-N-acetyl-β-neuraminate => a ganglioside GD1a + CMP + H+ (EC 2.4.99.2; 2.4.99.2-RXN)
   enzyme: AT1G08660.1, encoded by AT1G08660.1
- an isoflavone + UDP-α-D-glucose => an isoflavone-7-O-β-D-glucoside + UDP (EC 2.4.1.170; ISOFLAVONE-7-O-GLUCOSYLTRANSFERASE-RXN)
   enzyme: isoflavone 7-O-glucosyltransferase, encoded by UGT73B1 (AT4G34138.1); evidence: computational
- UDP-α-D-glucose + stigmasterol => UDP + stigmasterol 3-O-β-D-glucoside + H+ (EC 2.4.1.173; RXN-12126)
   enzyme: stigmasterol glucosyltransferase, encoded by UGT80A2 (AT3G07020.2); Km stigmasterol 43 µM, UDP-D-glucose 25 µM; located in plasma membrane (sensu Viridiplantae); evidence: experimental, PMID 9349281, 17324374. Note: The Vmax of the reaction using stigmasterol is 0.7 pmol mg^-1 min^-1 and the Vmax / Km is 0.02.
   enzyme: sterol 3β-glucosyltransferase, encoded by AT3G07020.1; evidence: computational
- a nucleoside diphosphate-glucose + a 1,4-α-D-glucan <=> a nucleoside diphosphate + a 1,4-α-D-glucan (EC 2.4.1.242; 2.4.1.242-RXN)
   enzyme: NDP-glucose-starch glucosyltransferase, encoded by AT1G32900.1; evidence: computational
- a purine 2'-deoxyribonucleoside + phosphate <=> a purine base + 2-deoxy-α-D-ribose 1-phosphate (EC 2.4.2.1; RXN-14029)
   enzyme: purine-nucleoside phosphorylase, encoded by AT1G20010.1, AT5G62690.1, AT5G44340.1, AT5G12250.1, AT5G23860.1, AT2G29550.1, AT3G61650.1, AT1G75780.1, AT5G62700.1, AT4G20890.1, AT5G05620.1; evidence: computational
- a purine ribonucleoside + phosphate <=> a purine base + α-D-ribose-1-phosphate (EC 2.4.2.1; PNP-RXN)
   enzyme: purine-nucleoside phosphorylase, encoded by AT5G23860.1, AT2G29550.1, AT5G62690.1, AT1G20010.1, AT3G61650.1, AT5G62700.1, AT5G12250.1, AT5G44340.1, AT5G05620.1, AT1G75780.1, AT4G20890.1; evidence: computational
- UDP-N-acetyl-α-D-glucosamine + a fucosyl-protein <=> UDP + O-β-D-GlcNAc-fucosyl-protein (EC 2.4.1.222; 2.4.1.222-RXN)
   enzyme: O-fucosylpeptide 3-β-N-acetylglucosaminyltransferase, encoded by AT4G23490.1, AT1G07850.1, AT3G11420.1, AT2G37730.1, AT4G11350.1, AT5G41460.1, AT4G15240.1; evidence: computational
   enzyme: O-fucosylpeptide 3-beta-N-acetylglucosaminyltransferase, encoded by AT4G00295.1, AT1G01570.2; evidence: computational
- maltotetraose + D-glucopyranose <=> maltotriose + maltose (EC 2.4.1.25; AMYLOMALT-RXN)
   enzyme: 4-alpha-glucanotransferase, encoded by AT2G40840.1; evidence: computational, experimental, PMID 16640603, 16980562
   enzyme: 4-α-glucanotransferase, encoded by DPE1 (AT5G64860.1); evidence: computational
   enzyme: maltotriose α-1,4-glucanotransferase, encoded by DPE1 (AT5G64860.1); evidence: experimental, PMID 11359613
- UDP-α-D-glucose + 7-deoxyloganetin => UDP + 7-deoxyloganin + H+ (EC 2.4.1.324; RXN-15236)
   enzyme: UDP-glycosyltransferase, encoded by UGT87A2 (AT2G30140.1); located in nucleus; evidence: computational
   enzyme: AT3G02100.1, encoded by AT3G02100.1; evidence: computational
- UDP-α-D-glucuronate + a 3-O-[α-D-GlcNAc-(1→4)-β-D-GlcA-(1→3)-β-D-Gal-(1→3)-β-D-Gal-(1→4)-β-D-Xyl]-L-seryl-[protein] <=> a 3-O-[β-D-GlcA-(1→3)-α-D-GlcNAc-(1→4)-β-D-GlcA-(1→3)-β-D-Gal-(1→3)-β-D-Gal-(1→4)-β-D-Xyl]-L-seryl-[protein] + UDP + H+ (EC 2.4.1.225; 2.4.1.225-RXN)
   enzyme: N-acetylglucosaminyl-proteoglycan 4-β-glucuronosyltransferase, encoded by AT1G80290.2, AT5G04500.1; evidence: computational
- 5-phospho-α-D-ribose 1-diphosphate + hypoxanthine => diphosphate + IMP (EC 2.4.2.8; HYPOXANPRIBOSYLTRAN-RXN)
   enzyme: hypoxanthine phosphoribosyltransferase, encoded by HGPT (AT1G71750.2); Km 5-phospho-α-D-ribose 1-diphosphate 31.3 µM, hypoxanthine 175.6 µM, IMP 26.6 µM, diphosphate 330.65 µM; evidence: experimental, PMID 17635220
- UDP-α-D-glucose + a sterol => a sterol 3-β-D-glucoside + UDP + H+ (EC 2.4.1.173; STEROL-GLUCOSYLTRANSFERASE-RXN)
   enzyme: 3β-hydroxy sterol glucosyltransferase, encoded by UGT80A2 (AT3G07020.2); located in plasma membrane (sensu Viridiplantae); evidence: experimental, PMID 17324374
   enzyme: 3β-hydroxy sterol glucosyltransferase, encoded by UGT80B1 (AT1G43620.1); located in vacuolar membrane; evidence: computational, experimental, PMID 19641030
   enzyme: sterol 3β-glucosyltransferase, encoded by AT3G07020.1, AT5G24750.1; evidence: computational
- UDP-α-D-glucose + daphnetin => UDP + 3-O-β-D-glucosyl-daphnetin + H+ (EC 2.4.1.91; RXN-13452)
   enzyme: flavonol 3-O-glucosyltransferase, encoded by UGT73B5 (AT2G15480.1); evidence: computational
- UDP-β-L-arabinofuranose + a [protein]-trans-4-hydroxy-L-proline <=> a [protein]-trans-4-(β-L-arabinofuranosyl)oxy-L-proline + UDP + H+ (EC 2.4.2.58; RXN-15011)
   enzyme: AT2G25260.1, encoded by AT2G25260.1; evidence: computational
   enzyme: AT3G01720.1, encoded by AT3G01720.1; evidence: computational
   enzyme: hydroxyproline O-arabinosyltransferase, encoded by AT5G13500; evidence: experimental, PMID 24036508. Note: Only exhibits this activity at higher protein levels
   enzyme: AT5G13500.1, encoded by AT5G13500.1; evidence: computational
   enzyme: hydroxyproline O-arabinosyltransferase, encoded by AT2G25260; evidence: experimental, PMID 24036508
   enzyme: AT5G25265.1, encoded by AT5G25265.1; evidence: computational
   enzyme: hydroxyproline O-arbinofuranose transferase, encoded by HPAT1 (AT5G25265); located in Golgi apparatus; evidence: experimental, PMID 24036508
- N-acetyl-β-D-mannosaminuronyl-(1→4)-N-acetyl-α-D-glucosaminyl-diphospho-ditrans,octacis-undecaprenol + dTDP-N-acetylthomosamine <=> H+ + (enterobacterial common antigen)-undecaprenyl diphosphate + dTDP (EC 2.4.1.325; FUC4NACTRANS-RXN)
   enzyme: fucosyltransferase, encoded by FUT1 (AT2G03220.1); evidence: author statement, PMID 10373113
- a 3-O-[β-D-GlcA-(1→3)-β-D-Gal-(1→3)-β-D-Gal-(1→4)-β-D-Xyl]-L-seryl-[protein] + UDP-N-acetyl-α-D-glucosamine <=> a 3-O-[α-D-GlcNAc-(1→4)-β-D-GlcA-(1→3)-β-D-Gal-(1→3)-β-D-Gal-(1→4)-β-D-Xyl]-L-seryl-[protein] + H+ + UDP (EC 2.4.1.223; 2.4.1.223-RXN)
   enzyme: glucuronyl-galactosyl-proteoglycan 4-α-N-acetylglucosaminyltransferase, encoded by AT3G55830.1; evidence: computational
- a 1,4-α-D-glucan <=> a glycogen (EC 2.4.1.18; GLYCOGEN-BRANCH-RXN)
   enzyme: 1,4-alpha-glucan branching enzyme, encoded by AT5G03650.1; evidence: computational, experimental, PMID 17028209, 8616246
   enzyme: 1,4-α-glucan branching enzyme, encoded by AT3G20440.2; evidence: computational
   enzyme: 1,4-alpha-glucan branching enzyme, encoded by AT2G36390.1; evidence: computational, experimental, PMID 8616246, 17028209
- a long-linear α-D-glucan + phosphate <=> a long-linear α-D-glucan + α-D-glucopyranose 1-phosphate (EC 2.4.1.1; RXN-1826)
   enzyme: phosphorylase, encoded by AT3G46970.1; evidence: computational, experimental, PMID 16980562
- UDP-α-D-glucose + 4-coumarate => H+ + 4-O-β-D-glucosyl-4-hydroxycinnamate + UDP (EC 2.4.1.126; 2.4.1.126-RXN)
   enzyme: hydroxycinnamate 4-β-glucosyltransferase, encoded by AT4G15480.1, AT4G15490.1, AT4G15500.1, AT5G66690.1, AT5G26310.1; evidence: computational
- quercetin + UDP-α-D-glucose <=> quercetin 4'-O-glucoside + UDP + H+ (EC 2.4.1; RXN-10788)
   enzyme: quercetin 4'-O-glucosyltransferase, encoded by VTC2 (AT4G26850.1), UGT73C6 (AT2G36790.1), UGT89B1 (AT1G73880.1), UGT73C5 (AT2G36800.1), UGT71B8 (AT3G21800.1), UGT88A1 (AT3G16520.3), VTC5 (AT5G55120.1); evidence: experimental, PMID 15352060
   enzyme: quercetin 4'-O-glucosyltransferase, encoded by UGT74F1 (AT2G43840.2); evidence: experimental, PMID 15352060. Note: The specific activity is 0.72 nkat/mg protein [PMID 15352060].
- UDP-α-D-glucose + leucodopachrome <=> H+ + cyclo-dopa 5-O-glucoside + UDP (EC 2.4.1; RXN-8481)
   enzyme: UDPG:cyclo-DOPA 5-O-glucosyltransferase, encoded by AT5G12890.1; evidence: computational
- GDP-α-D-mannose + 1-phosphatidyl-myo-inositol <=> a 2-O-(α-D-mannosyl)-1-phosphatidyl-1D-myo-inositol + H+ + GDP (EC 2.4.1.57; 2.4.1.57-RXN)
   enzyme: phosphatidylinositol α-mannosyltransferase, encoded by AT1G52420.1; evidence: computational
- a lactotetraosylceramide + GDP-β-L-fucose => a III2-α-fucosyllactotetraosylceramide + GDP + H+ (EC 2.4.1.69; GALACTOSIDE-2-L-FUCOSYLTRANSFERASE-RXN; location: Golgi lumen, cytosol)
   enzyme: galactoside 2-α-L-fucosyltransferase, encoded by AT2G15350.1, AT1G14110.1, AT2G15360.1, AT2G15370.1, AT1G14100.1; evidence: computational
   enzyme: galactoside 2-α-L-fucosyltransferase, encoded by AT1G14080.1, AT2G15390.2; evidence: computational, experimental, PMID 20194500
- dolichyl diphosphooligosaccharide [in] + a [protein]-L-asparagine [in] <=> a dolichyl diphosphate [in] + a [glycoprotein]-L-asparagine-[oligosaccharide] [in] + H+ [in] (EC 2.4.99.18; RXN-16761)
   enzyme: AT5G66680.1, encoded by AT5G66680.1
   enzyme: AT2G01720.1, encoded by AT2G01720.1
   enzyme: AT1G34130.1, encoded by AT1G34130.1
   enzyme: AT1G76400.1, encoded by AT1G76400.1
   enzyme: AT5G19690.1, encoded by AT5G19690.1
   enzyme: AT2G35520.2, encoded by AT2G35520.2
   enzyme: AT1G32210.1, encoded by AT1G32210.1
   enzyme: AT4G21150.1, encoded by AT4G21150.1
- UDP-α-D-glucose + solasodine => UDP + solasodine 3-O-β-D-glucoside + H+ (EC 2.4.1.173; RXN-12123)
   enzyme: sterol 3β-glucosyltransferase, encoded by UGT80A2 (AT3G07020.2); located in plasma membrane (sensu Viridiplantae); evidence: computational
- UDP-α-D-glucose + 6-hydroxyflavone => 6-O-β-D-glucosyl-6-hydroxyflavone + UDP + H+ (EC 2.4.1; RXN-8354)
   enzyme: 6-hydroxyflavone-glucosyltransferase, encoded by UGT73C6 (AT2G36790.1); evidence: experimental, PMID 12900416
   enzyme: UDP-glycosyltransferase, encoded by AT2G36770.1, AT2G36780.1, AT2G36760.1; evidence: computational
   enzyme: glucosyltransferase, encoded by UGT73C5 (AT2G36800.1)
   enzyme: 6-hydroxyflavone-glucosyltransferase, encoded by UGT73C1 (AT2G36750.1)
- GDP-α-D-mannose + β-D-fructofuranose 6-phosphate <=> mannosylfructose-phosphate + GDP + H+ (EC 2.4.1.246; RXN-9935)
   enzyme: mannosylfructose-phosphate synthase, encoded by AT3G10630.1, AT4G19460.1, AT5G59070.1; evidence: computational
- a flavonol-3-O-β-D-glucoside + UDP-β-L-rhamnose <=> a flavonol 3-O-[α-L-rhamnosyl-(1->6)-β-D-glucoside] + UDP + H+ (EC 2.4.1.159; 2.4.1.159-RXN)
   enzyme: flavonol-3-O-glucoside L-rhamnosyltransferase, encoded by UGT78D1 (AT1G30530.1); evidence: computational
- UDP-α-D-glucose + a phenol => UDP + an aryl β-D-glucoside + H+ (EC 2.4.1.35; PHENOL-BETA-GLUCOSYLTRANSFERASE-RXN)
   enzyme: UDP-glucosyltransferase, encoded by UGT72B1 (AT4G01070.1); evidence: experimental, PMID 15860014
- UDP-α-D-glucose + a flavanone => a flavanone-7-O-β-D-glucoside + UDP (EC 2.4.1.185; 2.4.1.185-RXN)
   enzyme: flavanone 7-O-β-glucosyltransferase, encoded by AT1G10400.1; evidence: computational
- UDP-α-D-glucose + cholesterol => UDP + cholesteryl-β-D-glucoside + H+ (EC 2.4.1.173; RXN-12127)
   enzyme: sterol 3β-glucosyltransferase, encoded by AT3G07020.1; evidence: computational
   enzyme: cholesterol glucosyltransferase, encoded by UGT80A2 (AT3G07020.2); Km cholesterol 56 µM, UDP-D-glucose 25 µM; located in plasma membrane (sensu Viridiplantae); evidence: experimental, PMID 17324374, 9349281. Note: The Vmax of the reaction using cholesterol is 0.007 pmol mg^-1 min^-1 and the Vmax / Km is 0.02 [PMID 17324374].
- UDP-α-D-glucose + sitosterol => UDP + β-sitosterol 3-O-β-D-glucoside + H+ (EC 2.4.1.173; RXN-12128)
   enzyme: β-sitosterol glucosyltransferase, encoded by UGT80A2 (AT3G07020.2); Km sitosterol 59 µM, UDP-D-glucose 25 µM; located in plasma membrane (sensu Viridiplantae); evidence: experimental, PMID 17324374, 9349281. Note: The Vmax of the reaction using sitosterol is 0.6 pmol mg^-1 min^-1 and the Vmax / Km is 0.01 [PMID 17324374].
   enzyme: sterol 3β-glucosyltransferase, encoded by AT3G07020.1; evidence: computational
- an α-limit dextrin <=> a α-limit dextrin with short branches (EC 2.4.1.25; RXN-9023)
   enzyme: 4-α-glucanotransferase, encoded by DPE1 (AT5G64860.1); evidence: computational
   enzyme: 4-alpha-glucanotransferase, encoded by AT2G40840.1; evidence: computational, experimental, PMID 16980562, 16640603
- UDP-α-D-xylose + Man3GlcNAc4-[protein] <=> a β-D-GlcNAc-(1→2)-α-D-Man-(1→3)-[β-D-GlcNAc-(1→2)-α-D-Man-(1→6)]-[β-D-Xyl-(1→2)]-β-D-Man-(1→4)-β-D-GlcNAc-(1→4)-β-D-GlcNAc}-N-Asn-[protein] + H+ + UDP (EC 2.4.2.38; 2.4.2.38-RXN)
   enzyme: β-1,2-xylosyltransferase, encoded by XylT (AT5G55500.1); inhibited by UDP-D-glucose, UDP (competitive); Km UDP-α-D-xylose 130 µM, Man3GlcNAc4-[protein] 400 µM; evidence: experimental, PMID 10781814. Note: The enzymatic and physicochemical properties of XylT hereby presented have been determined using a soluble truncated Δ39 (CT region removed) recombinant form of XylT expressed in insect cells [PMID 15686448].
- GDP-β-L-fucose + a type 1 histo-blood group antigen precursor disaccharide => an H type 1 histo-blood group antigen + GDP + H+ (EC 2.4.1.69; RXN-18234)
   enzyme: AT1G14110, encoded by AT1G14110.1
   enzyme: alpha (1,2)fucosyltransferase 6, encoded by AT1G14080.1
   enzyme: AT1G14100, encoded by AT1G14100.1
   enzyme: alpha (1,2) fucosyltransferase 4, encoded by AT2G15390.2
   enzyme: AT2G15370, encoded by AT2G15370.1
   enzyme: AT1G74420.3, encoded by AT1G74420.3
   enzyme: AT2G03210.2, encoded by AT2G03210.2
   enzyme: AT2G15350, encoded by AT2G15350.1
- UDP-α-D-glucose + a flavonol => UDP + a flavonol-3-O-β-D-glucoside + H+ (EC 2.4.1.91; FLAVONOL-3-O-GLUCOSYLTRANSFERASE-RXN)
   enzyme: flavonol 3-O-glucosyltransferase, encoded by UGT73B4 (AT2G15490.1), AT5G38010.1, UGT71C4 (AT1G07250.1), UGT73B5 (AT2G15480.1), UGT76E12 (AT3G46660.1), UGT73B3 (AT4G34131.1), AT2G29710.1, UGT71D1 (AT2G29730.1), AT2G15480.2, AT5G38040.1; evidence: computational
   enzyme: flavonol 3-O-glucosyltransferase, encoded by UGT73B2 (AT4G34135.1); evidence: experimental, PMID 14697269
   enzyme: flavonol 3-O-glucosyltransferase, encoded by UGT73B2 (AT4G34135.1); evidence: experimental, PMID 18702669
- a linear malto-oligosaccharide + phosphate <=> α-D-glucopyranose 1-phosphate + a linear malto-oligosaccharide (EC 2.4.1.1; RXN-12392)
   enzyme: linear malto-oligosaccharide phosphorylase, encoded by AT3G29320.1; evidence: computational
   enzyme: linear malto-oligosaccharide phosphorylase, encoded by AT3G29320.1; evidence: experimental, PMID 15173560. Note: More specifically, phs1 mutant plants showed a marked loss of phosphorylase activity against maltoheptulose (where glucose(n) = 7) [PMID 15173560].
- UDP-α-D-glucose + brassicasterol => UDP + brassicasterol 3-O-β-D-glucoside + H+ (EC 2.4.1.173; RXN-12125)
   enzyme: brassicasterol glucosyltransferase, encoded by UGT80A2 (AT3G07020.2); Km brassicasterol 30 µM, UDP-D-glucose 25 µM; located in plasma membrane (sensu Viridiplantae); evidence: experimental, PMID 17324374. Note: The Vmax of the reaction using brassicasterol is 0.9 pmol mg^-1 min^-1 and the Vmax / Km is 0.03 [PMID 17324374].
   enzyme: sterol 3β-glucosyltransferase, encoded by AT3G07020.1; evidence: computational
- indole-3-butanoate + UDP-α-D-glucose => indole-3-butyryl-glucose + UDP (EC 2.4.1; RXN-11655)
   enzyme: UDP-indole-3-butyric acid glucosyltransferase, encoded by AT2G31750.2; evidence: computational
   enzyme: indole-3-butyric acid glucosyltransferase, encoded by AT2G31750 (AT2G31750.1); evidence: experimental, PMID 23613909
   enzyme: UDP-indole-3-butyric acid glucosyltransferase, encoded by AT1G05680.1; Km indole-3-butanoate 1390 µM; evidence: experimental, PMID 20798329. Note: The Vmax of this enzymatic activity is 0.9 x 10^-3 μM/s [PMID 20798329].
   enzyme: AT2G31790.1, encoded by AT2G31790.1; evidence: computational
   enzyme: AT1G05675.1, encoded by AT1G05675.1; evidence: computational
- UDP-α-D-galactose + a lactosylceramide <=> a globotriosylceramide + H+ + UDP (EC 2.4.1.228; 2.4.1.228-RXN)
   enzyme: lactosylceramide 4-α-galactosyltransferase, encoded by AT1G61050.2; evidence: computational
- phosphate + a 1,4-α-D-glucan => α-D-glucopyranose 1-phosphate + a 1,4-α-D-glucan (EC 2.4.1.1; RXN0-5184)
   enzyme: phosphorylase, encoded by AT3G46970.1; evidence: computational, experimental, PMID 16980562
   enzyme: phosphorylase, encoded by AT3G29320.1; evidence: computational, experimental, PMID 15173560
- UDP-α-D-xylose + an anthocyanidin-3-O-β-D-glucoside <=> UDP + an anthocyanidin 3-O-β-D-sambubioside + H+ (EC 2.4.2.51; RXN-13975)
   enzyme: anthocyanidin 3-O-glucoside 2'''-O-xylosyltransferase, encoded by AT5G54060.1, AT1G50580.1, AT1G64920.1, AT4G27560.1, AT4G27570.1, AT2G22930.1, AT3G29630.1, AT4G09500.2, AT5G53990.1, AT5G54010.1, AT1G64910.1; evidence: computational
- a 1-phosphatidyl-1D-myo-inositol + UDP-N-acetyl-α-D-glucosamine <=> a 6-(N-acetyl-α-D-glucosaminyl)-1-phosphatidyl-1D-myo-inositol + UDP + H+ (EC 2.4.1.198; 2.4.1.198-RXN)
   enzyme: phosphatidylinositol N-acetylglucosaminyltransferase, encoded by AT2G34980.1; evidence: author statement, PMID 14671020
   enzyme: phosphatidylinositol N-acetylglucosaminyltransferase, encoded by AT3G57170.1, AT4G35530.1, AT3G45100.1, AT2G39445.1, AT1G61280.1, AT1G73160.1; evidence: computational
- UDP-α-D-glucose + a glucosylated glycogenin <=> a glucosylated glycogenin + UDP (EC 2.4.1.11; RXN-7668)
   enzyme: glycogen(starch) synthase, encoded by AT5G34581.1; evidence: computational
- UDP-α-D-glucose + an N6-alkylaminopurine => an N6-alkylaminopurine-7-β-D-glucoside + UDP + H+ (EC 2.4.1.118; CYTOKININ-7-BETA-GLUCOSYLTRANSFERASE-RXN)
   enzyme: cytokinin UDP glycosyltransferase, encoded by UGT76C1 (AT5G05870.1)
   enzyme: cytokinin 7-β-glucosyltransferase, encoded by AT3G55700.1, UGT76C2 (AT5G05860.1); evidence: computational
   enzyme: Cytokinin 7-beta-glucosyltransferase, encoded by AT3G55710.1, AT5G05900.1, AT5G05890.1, AT3G11340.1, AT5G05880.1; evidence: computational
